Reaction: NADH (MNXM10) + H(+) (MNXM1) + (R)-methylmalonyl-CoA (MNXM738783) = 2-methyl-3-oxopropanoate (MNXM305) + CoA (MNXM727276) + NAD(+) (MNXM8)
Mass and charge balanced.
Compounds:
- NADH (MNXM10; chebi:57945), C21H27N7O14P2, charge -2, SMILES NC(=O)C1=CN([C@@H]2O[C@H](COP(=O)([O-])OP(=O)([O-])OC[C@H]3O[C@@H](N4C=NC5=C4N=CN=C5N)[C@H](O)[C@@H]3O)[C@@H](O)[C@H]2O)C=CC1
- H(+) (MNXM1; mnx:PROTON), H, charge 1, SMILES [H+]
- (R)-methylmalonyl-CoA (MNXM738783; chebi:57326), C25H35N7O19P3S, charge -5, SMILES C[C@H](C(=O)[O-])C(=O)SCCNC(=O)CCNC(=O)[C@H](O)C(C)(C)COP(=O)([O-])OP(=O)([O-])OC[C@H]1O[C@@H](N2C=NC3=C2N=CN=C3N)[C@H](O)[C@@H]1OP(=O)([O-])[O-]
- 2-methyl-3-oxopropanoate (MNXM305; chebi:57700), C4H5O3, charge -1, SMILES CC(C=O)C(=O)[O-]
- CoA (MNXM727276; chebi:57287), C21H32N7O16P3S, charge -4, SMILES CC(C)(COP(=O)([O-])OP(=O)([O-])OC[C@H]1O[C@@H](N2C=NC3=C2N=CN=C3N)[C@H](O)[C@@H]1OP(=O)([O-])[O-])[C@@H](O)C(=O)NCCC(=O)NCCS
- NAD(+) (MNXM8; chebi:57540), C21H26N7O14P2, charge -1, SMILES NC(=O)C1=CC=C[N+]([C@@H]2O[C@H](COP(=O)([O-])OP(=O)([O-])OC[C@H]3O[C@@H](N4C=NC5=C4N=CN=C5N)[C@H](O)[C@@H]3O)[C@@H](O)[C@H]2O)=C1

The same reaction in each source database:
- BiGG: H+ + Nicotinamide adenine dinucleotide - reduced + (R)-Methylmalonyl-CoA = Coenzyme A + Nicotinamide adenine dinucleotide + 2-Methyl-3-oxopropanoate
- ModelSEED: NAD + CoA + 3-Oxo-2-methylpropanoate = NADH + H+ + L-methylmalonyl-CoA
- VMH: Nicotinamide adenine dinucleotide + Coenzyme A + 2-methyl-3-oxopropanoate => h + Nicotinamide adenine dinucleotide - reduced + (R)-methylmalonyl-CoA(5-)

Names: Malonate-semialdehyde dehydrogenase (acetylating), mitochondrial; 3-Oxopropanoate:NAD+ oxidoreductase (decarboxylating, CoA-acetylating); 3-Oxopropanoate:NAD+ oxidoreductase (decarboxylating,; CoA-acetylating); R03381; malonate-semialdehyde dehydrogenase (acetylating)
EC numbers: 1.2.1.18 (malonate-semialdehyde dehydrogenase (acetylating))
Source identifiers: BiGG MMTSADm, ModelSEED rxn02424, VMH MMTSAD, VMH MMTSADm
MetaNetX MNXR101668
